MNXR204717: reaction in the MetaNetX namespace

Reaction: acyl carrier protein + octanoate = Octanoyl-ACP (n-C8:0ACP) + H2O
Not balanced or not checked.
Compounds:
- acyl carrier protein (MNXM1563620; vmhM:ACP), H4S*, charge 0, SMILES [H]S[*]([H])([H])[H]
- octanoate (MNXM750; chebi:25646), C8H15O2, charge -1, SMILES CCCCCCCC(=O)[O-]
- Octanoyl-ACP (n-C8:0ACP) (MNXM1564045; vmhM:ocACP), C19H35N2O8PS*, charge -1, SMILES [*]OP(=O)([O-])OCC(C)(C)C(O)C(=O)NCCC(=O)NCCSC(=O)CCCCCCC
- H2O (WATER; mnx:WATER), H2O, charge 0, SMILES [H]O[H]

The same reaction in each source database:
- VMH FA80ACPHi: Water + Octanoyl-ACP (n-C8:0ACP) => h + acyl carrier protein + octanoate (n-C8:0)
